ModelSEED biochemistry: EC 2.A.51

1 reactions.

chromate transport out via proton antiport (rxn05526): H+ [outside] + chromate [inside] <=> H+ [inside] + chromate [outside]. EC 2.A.51.-.-; MetaCyc TRANS-RXN-460